TNF-alpha/NF-kappa B signaling complex 9

Organism: Homo sapiens

Subunits
Hsp90 co-chaperone Cdc37 (CDC37, UniProt Q16543). Co-chaperone that binds to numerous kinases and promotes their interaction with the Hsp90 complex, resulting in stabilization and promotion of their activity
Inhibitor of nuclear factor kappa-B kinase subunit alpha (CHUK, UniProt O15111), EC 2.7.11.10. Acts as part of the IKK complex in the conventional pathway of NF-kappa-B activation and phosphorylates inhibitors of NF-kappa-B thus leading to the dissociation of the inhibitor/NF- kappa-B complex and ultimately the degradation of the inhibitor. As part of the non-canonical pathway of NF-kappa-B activation, the MAP3K14-activated CHUK/IKKA homodimer phosphorylates NFKB2/p100 associated with RelB, inducing its proteolytic processing to NFKB2/p52 and the formation of NF-kappa-B RelB-p52 complexes. Also phosphorylates NCOA3. Phosphorylates 'Ser-10' of histone H3 at NF- kappa-B-regulated promoters during inflammatory responses triggered by cytokines
Peptidyl-prolyl cis-trans isomerase FKBP5 (FKBP5, UniProt Q13451), EC 5.2.1.8. Interacts with functionally mature heterooligomeric progesterone receptor complexes along with HSP90 and TEBP
Heat shock protein HSP 90-beta (HSP90AB1, UniProt P08238). Molecular chaperone that promotes the maturation, structural maintenance and proper regulation of specific target proteins involved for instance in cell cycle control and signal transduction. Undergoes a functional cycle that is linked to its ATPase activity. This cycle probably induces conformational changes in the client proteins, thereby causing their activation. Interacts dynamically with various co-chaperones that modulate its substrate recognition, ATPase cycle and chaperone function.
NF-kappa-B inhibitor beta (NFKBIB, UniProt Q15653). Inhibits NF-kappa-B by complexing with and trapping it in the cytoplasm. However, the unphosphorylated form resynthesized after cell stimulation is able to bind NF-kappa-B allowing its transport to the nucleus and protecting it to further NFKBIA-dependent inactivation. Association with inhibitor kappa B-interacting NKIRAS1 and NKIRAS2 prevent its phosphorylation rendering it more resistant to degradation, explaining its slower degradation.